L-2-aminoadipate:2-oxoglutarate aminotransferase
KEGG reaction R01939

## Equation
L-2-Aminoadipate + 2-Oxoglutarate <=> 2-Oxoadipate + L-Glutamate

## Compounds
  L-Glutamate (C00025, C5H9NO4)
  2-Oxoglutarate (C00026, C5H6O5)
  2-Oxoadipate (C00322, C6H8O5)
  L-2-Aminoadipate (C00956, C6H11NO4)

## Substrate-product pairs
  L-Glutamate / 2-Oxoglutarate (RC00006)
  2-Oxoadipate / L-2-Aminoadipate (RC00006)

## Pathways
  Lysine biosynthesis (map00300)
  Lysine degradation (map00310)
  Metabolic pathways (map01100)
  Biosynthesis of secondary metabolites (map01110)
  Microbial metabolism in diverse environments (map01120)
  2-Oxocarboxylic acid metabolism (map01210)
  Biosynthesis of amino acids (map01230)

## Modules
  Lysine biosynthesis, AAA pathway, 2-oxoglutarate => 2-aminoadipate => lysine (M00030)
  Lysine degradation, lysine => saccharopine => acetoacetyl-CoA (M00032)
  Lysine degradation, bacteria, L-lysine => D-lysine => succinate (M00960)

## Enzymes
  2-aminoadipate transaminase (EC 2.6.1.39)

## Orthologs
  kynurenine/2-aminoadipate aminotransferase (AADAT, KAT2, K00825): human AADAT
  aromatic amino acid aminotransferase I / 2-aminoadipate transaminase (ARO8, K00838): budding yeast ARO8
  2-aminoadipate transaminase (LYSN, K05825)
  2-aminoadipate transaminase (K26062)

## Cross-references
  RHEA: 12604

## References
  Miyazaki T et al. alpha-Aminoadipate aminotransferase from an extremely thermophilic bacterium, Thermus thermophilus. Microbiology 150:2327-34 (2004) PMID:15256574
